One subsystem of OptFlux repository model iCAC490, a genome-scale metabolic model of Clostridium acetobutylicum ATCC 824: 1 reaction and 1 gene.

- H2O + 1-Phosphatidyl-D-myo-inositol <-> 1,2-Diacyl-sn-glycerol + Inositol 1-phosphate in the cytoplasm. 1-Phosphatidyl-D-myo-inositol inositolphosphohydrolase (EC 3.1.4.3, 4.6.1.13), encoded by Unassigned.

Subsystem: inositol phosphate metabolism